microRNA: mmu-miR-483-3p
Species: Mus musculus
Database: miRTarBase
Content: experimentally tested microRNA to target interactions; genes are those of the organism named

Repressed targets with strong evidence (2):
- Pdgfb (platelet derived growth factor subunit B): Luciferase reporter assay, Western blotting, Immunohistochemistry (IHC), Immunofluorescence, qRT-PCR; PMID 24801603
- Timp2 (tissue inhibitor of metalloproteinase 2): Luciferase reporter assay, Western blotting, Immunohistochemistry (IHC), Immunofluorescence, qRT-PCR; PMID 24801603
